Relations of Homo sapiens SULT2A1 in PathBank, through Pathway Commons
These relations were computed from reaction records, so a cited paper may support only one of the underlying steps.

SULT2A1 catalyses a step that follows the step catalysed by PAPSS2 [PMID 1588921, 2268288, 6950087, 7589785, 7678732, 7779757 and 23 more].